Reaction: UDP-D-xylose + G00015 <=> UDP + G00179
KEGG reaction R06016

Equation:
UDP-D-xylose + G00015 <=> UDP + G00179

Pathways:
  Various types of N-glycan biosynthesis (map00513)
  Metabolic pathways (map01100)

Enzymes:
  glycoprotein 2-beta-D-xylosyltransferase (EC 2.4.2.38)

Orthologs:
  glycoprotein 2-beta-D-xylosyltransferase (XYLT, K03714): Arabidopsis XYLT

Cross-references:
  RHEA: 10615
